Defects and mutations resulting in mucocutaneous candidiasis
Regulation and function of innate and adaptive interleukin-17-producing cells. Keiji Hirota, et al. EMBO Rep. 2012 Feb;13(2):113-120. PMC3271338, F3

Defects and mutations resulting in mucocutaneous candidiasis. Candida albicans is recognized by dectin 1/2 in dendritic cells, which induces the CARD9-mediated transcription of IL-23. IL-23 is recognized by IL-23R, which is expressed by TH17, innate lymphocyte and γδT cells. This induces IL-17A and IL-17F expression, which modulate the immune response by inducing the expression of antimicrobial peptides and chemokines through binding to IL-17RA. TH17 differentiation and IL-17 cytokine expression is positively regulated by STAT3, whereas STAT1 activation antagonizes TH17 cell differentiation. Mucocutaneous candidiasis is caused by various defects in this immune response pathway, including (i) IL-17RA deficiency, (ii) autoantibodies for IL-17, (iii) lack of expression of IL-17F, (iv) mutations resulting in the dominant-negative form of STAT3, (v) expression of a hyperactivated (Act) form of STAT1, or (vi) CARD9 deficiency. CARD, caspase recruitment domain family; DC, dendritic cell; Dec, dectin; IL, interleukin; ILC, innate lymphocyte; STAT, signal transducer and activator of transcription; TH, T helper.

Candidate Homo sapiens genes, from OCR of the figure and alias matching: PF4, STAT5A, IL17A, CXCL14, STAT4, STAT3, ERBB2, CXCL8, CXCL11, CXCL12, STAT5B, CXCL3, PPBP, STAT2, NR1H3, CXCL9, STAT6, STAT1, CXCL5, CXCL6, IL23R, IL17F, CXCL10, IL17RA, CCL27, RPL23, CXCL1, CXCL2, IL23A, CXCL13, ADI1, CARD9
